MNXR196973: reaction in the MetaNetX namespace

Reaction: tirandamycin F (MNXM1368544) + H(+) (MNXM1) + O2 (MNXM735438) + NADPH (MNXM738702) = tirandamycin E (MNXM1368606) + NADP(+) (MNXM5) + H2O (WATER)
Mass and charge balanced.
Compounds:
- tirandamycin F (MNXM1368544; metacycM:CPD-18219), C22H29NO6, charge 0, SMILES CC1=C[C@H](O)C2OC1(C)O[C@H]([C@H](C)/C=C(C)/C=C/C(O)=C1\C(=O)CNC1=O)[C@H]2C
- H(+) (MNXM1; mnx:PROTON), H, charge 1, SMILES [H+]
- O2 (MNXM735438; chebi:15379), O2, charge 0, SMILES O=O
- NADPH (MNXM738702; chebi:57783), C21H26N7O17P3, charge -4, SMILES NC(=O)C1=CN([C@@H]2O[C@H](COP(=O)([O-])OP(=O)([O-])OC[C@H]3O[C@@H](N4C=NC5=C4N=CN=C5N)[C@H](OP(=O)([O-])[O-])[C@@H]3O)[C@@H](O)[C@H]2O)C=CC1
- tirandamycin E (MNXM1368606; metacycM:CPD-18215), C22H29NO7, charge 0, SMILES CC(/C=C/C(O)=C1\C(=O)CNC1=O)=C\[C@@H](C)[C@H]1OC2(C)OC([C@@H](O)C3O[C@@]32C)[C@@H]1C
- NADP(+) (MNXM5; chebi:58349), C21H25N7O17P3, charge -3, SMILES NC(=O)C1=CC=C[N+]([C@@H]2O[C@H](COP(=O)([O-])OP(=O)([O-])OC[C@H]3O[C@@H](N4C=NC5=C4N=CN=C5N)[C@H](OP(=O)([O-])[O-])[C@@H]3O)[C@@H](O)[C@H]2O)=C1
- H2O (WATER; mnx:WATER), H2O, charge 0, SMILES [H]O[H]
EC numbers: 1.14.13.M7

The same reaction in each source database:
- MetaCyc RXN-16896: tirandamycin F + dioxygen + NADPH + H+ = tirandamycin E + H2O + NADP+
